Reaction: NAD+ + 3,4-Dihydroxyphenylethyleneglycol <-> NADH + H+ + 3,4-Dihydroxymandelaldehyde (SABIO-RK)